Relations of Homo sapiens CCDC18 in Comparative Toxicogenomics Database, through Pathway Commons
Pathway Commons computed the links between genes from records about chemicals. Many just mean that two genes share a chemical or a treatment in the cited papers.

CCDC18 has its expression controlled by NOG [PMID 27188386]; TP53 [PMID 19363521].
CCDC18 is affected by (-)-epigallocatechin 3-gallate [PMID 22079256]; 1-nitropyrene [PMID 19041380]; 2,3,7,8-tetrachlorodibenzodioxine [PMID 20106945, 21632981]; 5-aza-2'-deoxycytidine [PMID 19363521]; CGP 52608 [PMID 28238834]; N(alpha)-methyl-L-tryptophan [PMID 31054353]; Resveratrol [PMID 23557933]; all-trans-retinoic acid [PMID 33167477]; avobenzone [PMID 31016361]; azathioprine [PMID 22623647]; benzo[a]pyrene [PMID 30157460]; benzo[e]pyrene [PMID 30157460]; butanal [PMID 26079696]; cadmium dichloride [PMID 26472689]; calcitriol [PMID 21592394]; cisplatin [PMID 27392435]; copper(II) sulfate [PMID 19549813]; cyclosporin A [PMID 20106945, 25562108, 27989131]; dicrotophos [PMID 28302478]; dorsomorphin [PMID 27188386]; fulvestrant [PMID 31601247]; gold molecular entity [PMID 34973136]; iron dichloride [PMID 35984750]; methapyrilene [PMID 30157460]; methyl methanesulfonate [PMID 23649840].
CCDC18 is affected by methylmercury chloride [PMID 28001369]; microcystin RR [PMID 19111056]; nickel sulfate [PMID 22714537]; paracetamol [PMID 22230336, 33387578]; potassium chromate [PMID 22079256]; propanal [PMID 26079696]; quinolin-8-ol [PMID 21632981]; sodium arsenite [PMID 21925251, 29301061]; sulforaphane [PMID 31838189]; sunitinib [PMID 31533062]; temozolomide [PMID 31758290]; testosterone [PMID 21592394]; trichostatin A [PMID 15901671, 24935251, 26272509, 27188386]; urethane [PMID 28818685]; valproic acid [PMID 15901671, 23179753, 24935251, 28001369]; vorinostat [PMID 27188386].
CCDC18 is in a complex with RORA.